A molecular map in Homo sapiens.

Interactions:
- Glucose [cell] => Glucose-6-Phosphate [cell] (catalysed by Hexokinase (HK1, HK2, HK3) [cell], GCK [cell])
- Glucose-6-Phosphate [cell] => gluconeogenese [cell] (catalysed by Glucose-6-phosphatase (G6PC, G6PC2, G6PC3) [cell])
- Glucose-6-Phosphate [cell] => 6-Phosphogluconolactone [cell] (catalysed by G6PD [cell])
- Glucose-6-Phosphate [cell] => Fructose-6-Phosphate [cell] (catalysed by GPI [cell])
- Glucose-6-Phosphate [cell] => Glucose-1-Phosphate [cell] (catalysed by Phosphoglucomutase (PGM1, PGM2, PGM3, PGM5) [cell])
- gluconeogenese [cell] activates Glucose [cell]
- Glucose [cell] => Sorbitol [cell] (catalysed by AKR1B1 [cell])
- Sorbitol [cell] => Fructose [cell] (catalysed by SORD [cell])
- Fructose [cell] => Fructose-6-Phosphate [cell] (catalysed by Hexokinase (HK1, HK2, HK3) [cell])
- Fructose [cell] => Fructose-1-Phosphate [cell] (catalysed by KHK [cell])
- Fructose-6-Phosphate [cell] => Glucose-6-Phosphate [cell] (catalysed by GPI [cell])
- Fructose-6-Phosphate [cell] => Fructose-1,6-Bisphosphate [cell] (catalysed by Phosphofructokinase 1 (PFKL, PFKM, PFKB) [cell])
- Fructose-6-Phosphate [cell] => Fructose-2,6-Bisphosphate [cell] (catalysed by 6-phosphofructo-2-kinases/fructose-2,6-biphosphatases (PFKFB1, PFKFB2, PFKFB3, PFKFB4) [cell])
- Fructose-6-Phosphate [cell] => Sedoheptulose-7-Phosphate [cell] (catalysed by TALDO1 [cell])
- Fructose-6-Phosphate [cell] => Glyceralaldehyde-3-Phosphate [cell] (catalysed by TALDO1 [cell])
- Fructose-6-Phosphate [cell] => Mannose-6-Phosphate [cell] (catalysed by MPI [cell])
- Fructose-1,6-Bisphosphate [cell] => Fructose-6-Phosphate [cell] (catalysed by Fructose-1,6-bisphosphatases (FBP1, FBP2) [cell])
- Fructose-1,6-Bisphosphate [cell] activates Glyceralaldehyde-3-Phosphate [cell] (catalysed by ALDOA [cell])
- Fructose-1,6-Bisphosphate [cell] activates Dihydroxyacetone-Phosphate [cell] (catalysed by ALDOA [cell])
- Glyceralaldehyde-3-Phosphate [cell] => 1,3-Bisphosphoglycerate [cell] (catalysed by GAPDH [cell])
- Glyceralaldehyde-3-Phosphate [cell] => Xylulosse-5-Phosphate [cell] (catalysed by TKT [cell])
- Glyceralaldehyde-3-Phosphate [cell] => Erythrose-4-Phosphate [cell] (catalysed by TKT [cell])
- Glyceralaldehyde-3-Phosphate [cell] => Dihydroxyacetone-Phosphate [cell] (catalysed by GPD1 [cell])
- 1,3-Bisphosphoglycerate [cell] => 3-Phosphoglycerate [cell] (catalysed by Phosphoglycerate Kinase (PGK1, PGK2) [cell])
- 1,3-Bisphosphoglycerate [cell] => 2,3-Bisphosphoglycerate [cell] (catalysed by BPGM [cell])
- 3-Phosphoglycerate [cell] => 2-Phosphoglycerate [cell] (catalysed by Phosphoglyceratemutase (PGAM1, PGAM2) [cell])
- 3-Phosphoglycerate [cell] => 3-Phospho-Hydroxy-Pyruvate [cell] (catalysed by PHGDH [cell])
- 2-Phosphoglycerate [cell] => 3-Phosphoglycerate [cell] (catalysed by Phosphoglyceratemutase (PGAM1, PGAM2) [cell])
- 2-Phosphoglycerate [cell] => Phosphoenolpyruvate [cell] (catalysed by Enolase (ENO1, ENO2, ENO3) [cell])
- Phosphoenolpyruvate [cell] => glycolysis [cell] (catalysed by Pyruvate Kinase (PKLR, PKM2) [cell])
- glycolysis [cell] activates Pyruvate [cell]
- Pyruvate [cell] => Acetaldehyde [cell]
- Pyruvate [cell] => Acetyl-CoA [cell] (catalysed by Pyruvate Dehydrogenase 1 [cell])
- Pyruvate [cell] => Oxalacetate [cell]
- Pyruvate [cell] => Alanin [cell] (catalysed by GPT [cell])
- Pyruvate [cell] => alpha-Ketogluatarate [cell] (catalysed by GPT [cell])
- Acetaldehyde [cell] => Ethanol [cell] (catalysed by Alcohol Dehydrogenase (ADH1A, ADH1B, ADH1C, ADH4, ADH5, ADH6, ADH7) [cell])
- Acetaldehyde [cell] => Acetate [cell] (catalysed by Aldehyde Dehydrogenase (ALDH1A1, ALDH1A2, ALDH1A3, ALDH1B1, ALDH1L1, ALDH1L2, ADH2, ADH3A1, ADH3A2, ADH3B1, ADH3B2, ADH4A1, ADH5A1, ADH6A1, ADH7A1, ADH8A1, ADH9A1, ADH16A1, ADH18A1) [cell])
- Acetyl-CoA [cell] => Malonyl-CoA [cell] (catalysed by Acetyl-CoA Carboxylase (ACACA, ACACB) [cell])
- Acetyl-CoA [cell] => Acetoacetyl-CoA [cell] (catalysed by acetyl-coenzyme A acetyltransferases (ACAT1, ACAT2) [cell])
- Malonyl-CoA [cell] => Malonyl-ACP [cell] (catalysed by MCAT [cell])
- Malonyl-ACP [cell] => Acetoacetyl-ACP [cell] (catalysed by OXSM [cell])
- Acetoacetyl-ACP [cell] => 3-beta-Hydroxybutyryl-ACP [cell] (catalysed by HSD17B8 [cell])
- 3-beta-Hydroxybutyryl-ACP [cell] => Beutenonyl-ACP [cell] (catalysed by EHHADH [cell])
- Beutenonyl-ACP [cell] => fatty acid synthesis [cell] (catalysed by MECR [cell])
- fatty acid synthesis [cell] activates Butyryl-ACP [cell]
- fatty acid synthesis [cell] activates Fatty Acid [cell]
- Butyryl-ACP [cell] => Acetoacetyl-ACP [cell] (catalysed by OXSM [cell])
- Fatty Acid [cell] => Acyl-CoA [cell] (catalysed by Acyl-CoA-Synthethase (ACSM1, ACSM2A, ACSM2B, ACSM3, ACSM5, ACSM6, ACSM4) [cell])
- Fatty Acid [cell] => Diphosphate [cell] (catalysed by Acyl-CoA-Synthethase (ACSM1, ACSM2A, ACSM2B, ACSM3, ACSM5, ACSM6, ACSM4) [cell])
- Fatty Acid [cell] => AMP [cell] (catalysed by Acyl-CoA-Synthethase (ACSM1, ACSM2A, ACSM2B, ACSM3, ACSM5, ACSM6, ACSM4) [cell])
- Acyl-CoA [cell] => Enoyl-CoA [cell] (catalysed by Acyl-CoA-Dehydrogenase (ACADS, ACADM, ACADL, ACADVL) [cell])
- Acyl-CoA [cell] => Acylcarnitin [cell] (catalysed by Carnitin-Acyltransferase 2 (CPT1A, CPT1B, CPT1C) [cell])
- Enoyl-CoA [cell] => Hydroxyacyl-CoA [cell] (catalysed by EHHADH [cell])
- Hydroxyacyl-CoA [cell] => Ketoacyl-CoA [cell] (catalysed by HADH [cell])
- Acylcarnitin [cell] => Acyl-CoA [cell] (catalysed by CPT2 [cell])
- Acylcarnitin [cell] => Carnitin [cell] (catalysed by CPT2 [cell])
- Oxalacetate [cell] => Citrate [cell] (catalysed by CS [cell])
- Oxalacetate [cell] => Phosphoenolpyruvate [cell] (catalysed by Phosphoenolpyruvate Carboxykinase (PCK1, PCK2) [cell])
- Citrate [cell] => Aconitate [cell] (catalysed by Aconitase (ACO1, ACO2) [cell])
- Aconitate [cell] => Isocitrate [cell] (catalysed by Aconitase (ACO1, ACO2) [cell])
- Isocitrate [cell] => alpha-Ketogluatarate [cell] (catalysed by isocitrate dehydrogenase 2 [cell], isocitrate dehydrogenase [cell])
- alpha-Ketogluatarate [cell] => 3-Phospho-Hydroxy-Pyruvate [cell] (catalysed by PSAT1 [cell])
- alpha-Ketogluatarate [cell] => Glutamate [cell] (catalysed by PSAT1 [cell])
- alpha-Ketogluatarate [cell] => Succinyl-CoA [cell] (catalysed by OGDH [cell])
- 3-Phospho-Hydroxy-Pyruvate [cell] => 3-Phosphoserine [cell] (catalysed by PSAT1 [cell])
- 3-Phospho-Hydroxy-Pyruvate [cell] => alpha-Ketogluatarate [cell] (catalysed by PSAT1 [cell])
- 3-Phosphoserine [cell] => Serine [cell]
- Serine [cell] => Pyruvate [cell] (catalysed by SDS [cell])
- Glutamate [cell] => Aspartate [cell] (catalysed by GOT1 [cell], GOT2 [cell])
- Glutamate [cell] => alpha-Ketogluatarate [cell] (catalysed by GOT1 [cell], GOT2 [cell])
- Aspartate [cell] => Oxalacetate [cell] (catalysed by GOT1 [cell], GOT2 [cell])
- Aspartate [cell] => Glutamate [cell] (catalysed by GOT1 [cell], GOT2 [cell])
- Succinyl-CoA [cell] => Succinate [cell] (catalysed by GDP-Forming SUCL [cell], SUCLA2 [cell])
- Succinate [cell] => Fumarate [cell] (catalysed by SDHA [cell])
- Fumarate [cell] => Malate [cell] (catalysed by FH [cell])
- Malate [cell] => Oxalacetate [cell] (catalysed by MDH2 [cell], MDH1 [cell])
- Malate [cell] => Pyruvate [cell] (catalysed by ME1 [cell], Malic Enzyme (ME2, ME3) [cell])
- 2,3-Bisphosphoglycerate [cell] => 3-Phosphoglycerate [cell]
- Xylulosse-5-Phosphate [cell] => Fibulose-5-Phosphate [cell] (catalysed by RPE [cell])
- Xylulosse-5-Phosphate [cell] => Glyceralaldehyde-3-Phosphate [cell] (catalysed by TKT [cell])
- Xylulosse-5-Phosphate [cell] => Sedoheptulose-7-Phosphate [cell] (catalysed by TKT [cell])
- Xylulosse-5-Phosphate [cell] => Fructose-6-Phosphate [cell] (catalysed by TKT [cell])
- Fibulose-5-Phosphate [cell] => Xylulosse-5-Phosphate [cell] (catalysed by RPE [cell])
- Fibulose-5-Phosphate [cell] => Ribose-5-Phosphate [cell] (catalysed by RPIA [cell])
- Sedoheptulose-7-Phosphate [cell] => Xylulosse-5-Phosphate [cell] (catalysed by TKT [cell])
- Sedoheptulose-7-Phosphate [cell] => Ribose-5-Phosphate [cell] (catalysed by TKT [cell])
- Sedoheptulose-7-Phosphate [cell] => Erythrose-4-Phosphate [cell] (catalysed by TALDO1 [cell])
- Sedoheptulose-7-Phosphate [cell] => Fructose-6-Phosphate [cell] (catalysed by TALDO1 [cell])
- Dihydroxyacetone-Phosphate [cell] => Glyceralaldehyde-3-Phosphate [cell] (catalysed by GPD2 [cell])
- Fructose-2,6-Bisphosphate [cell] => Fructose-6-Phosphate [cell] (catalysed by 6-phosphofructo-2-kinases/fructose-2,6-biphosphatases (PFKFB1, PFKFB2, PFKFB3, PFKFB4) [cell])
- Fructose-2,6-Bisphosphate [cell] activates Phosphofructokinase 1 (PFKL, PFKM, PFKB) [cell]
- Mannose-6-Phosphate [cell] => Fructose-6-Phosphate [cell] (catalysed by MPI [cell])
- Fructose-1-Phosphate [cell] activates Dihydroxyacetone-Phosphate [cell] (catalysed by ALDOB [cell])
- Fructose-1-Phosphate [cell] activates Glyceraldehyde [cell] (catalysed by ALDOB [cell])
- Glyceraldehyde [cell] => Glyceralaldehyde-3-Phosphate [cell] (catalysed by TKFC [cell])
- Glyceraldehyde [cell] => Glycerol [cell]
- Glycerol [cell] => Glycerol-3-Phosphate [cell] (catalysed by GK [cell])
- Glycerol-3-Phosphate [cell] => Dihydroxyacetone-Phosphate [cell]
- 6-Phosphogluconolactone [cell] => 6-Phosphogluconate [cell] (catalysed by PGLS [cell])
- 6-Phosphogluconolactone [cell] => Hydron [cell] (catalysed by PGLS [cell])
- 6-Phosphogluconate [cell] => Fibulose-5-Phosphate [cell] (catalysed by PGD [cell])
- NADPH [cell] => Glucose-6-Phosphate [cell] (catalysed by G6PD [cell])
- NADH [cell] => Glyceralaldehyde-3-Phosphate [cell] (catalysed by GAPDH [cell])
- H2O [cell] => 2-Phosphoglycerate [cell] (catalysed by Enolase (ENO1, ENO2, ENO3) [cell])
- Insulin [cell] activates 6-phosphofructo-2-kinases/fructose-2,6-biphosphatases (PFKFB1, PFKFB2, PFKFB3, PFKFB4) [cell]
- Glucagon [cell] activates Protein kinase A (PRKACA, PRKACB, PRKACG, PRKAR1A, PRKAR1B, PRKAR2A, PRKAR2B) [cell]
- Protein kinase A (PRKACA, PRKACB, PRKACG, PRKAR1A, PRKAR1B, PRKAR2A, PRKAR2B) [cell] activates 6-phosphofructo-2-kinases/fructose-2,6-biphosphatases (PFKFB1, PFKFB2, PFKFB3, PFKFB4) [cell]
- ATP [cell] => 1,3-Bisphosphoglycerate [cell] (catalysed by Phosphoglycerate Kinase (PGK1, PGK2) [cell])
- ATP [cell] => Phosphoenolpyruvate [cell] (catalysed by Pyruvate Kinase (PKLR, PKM2) [cell])
- Mannose [cell] => Mannose-6-Phosphate [cell] (catalysed by Hexokinase (HK1, HK2, HK3) [cell])
- NADH [cell] => 3-Phosphoglycerate [cell] (catalysed by PHGDH [cell])
- Lactose [cell] => UDP-Galactose [cell]
- Lactose [cell] => Galactose [cell]
- UDP-Galactose [cell] => UDP-Glucose [cell] (catalysed by GALT [cell], GALE [cell])
- UDP-Galactose [cell] => Galactose-1-Phosphate [cell] (catalysed by GALT [cell])
- UDP-Glucose [cell] => Glucose-1-Phosphate [cell] (catalysed by GALT [cell])
- UDP-Glucose [cell] => UDP-Galactose [cell] (catalysed by GALT [cell], GALE [cell])
- UDP-Glucose [cell] => glycogen synthesis [cell] (catalysed by Glycogen Synthase (GYS1, GYS2) [cell])
- UDP-Glucose [cell] => UDP-Glucuronate [cell] (catalysed by UGDH [cell])
- glycogen synthesis [cell] => Glucose-1-Phosphate [cell] (catalysed by Glycogen Phophorylase (PYGM, PYGL, PYGB) [cell])
- glycogen synthesis [cell] activates Glycogen [cell]
- Galactose [cell] => Galactose-1-Phosphate [cell] (catalysed by Galactokinase (GALK1, GALK2) [cell])
- NADH [cell] => Acetaldehyde [cell] (catalysed by Aldehyde Dehydrogenase (ALDH1A1, ALDH1A2, ALDH1A3, ALDH1B1, ALDH1L1, ALDH1L2, ADH2, ADH3A1, ADH3A2, ADH3B1, ADH3B2, ADH4A1, ADH5A1, ADH6A1, ADH7A1, ADH8A1, ADH9A1, ADH16A1, ADH18A1) [cell])
- NADPH [cell] => Acetaldehyde [cell] (catalysed by Aldehyde Dehydrogenase (ALDH1A1, ALDH1A2, ALDH1A3, ALDH1B1, ALDH1L1, ALDH1L2, ADH2, ADH3A1, ADH3A2, ADH3B1, ADH3B2, ADH4A1, ADH5A1, ADH6A1, ADH7A1, ADH8A1, ADH9A1, ADH16A1, ADH18A1) [cell])
- Lactate [cell] => Pyruvate [cell] (catalysed by Lactate Dehydrogenase (LDHA, LDHB, LDHC) [cell])
- NADH [cell] => Lactate [cell] (catalysed by Lactate Dehydrogenase (LDHA, LDHB, LDHC) [cell])
- NAD+ [cell] => Acetaldehyde [cell] (catalysed by Alcohol Dehydrogenase (ADH1A, ADH1B, ADH1C, ADH4, ADH5, ADH6, ADH7) [cell])
- Glycin [cell] => Serine [cell] (catalysed by Serine Hydroxymethyltransferase (SHMT1, SHMT2) [cell])
- Glycin [cell] => Methylene-FH4 [cell] (catalysed by Glycine Decarboxylase Complex [cell])
- Threonine [cell] => Glycin [cell]
- Ketoacyl-CoA:CoA [cytosol] activates Acyl-CoA [cell] (catalysed by 3-Ketoacyl-Thiolase (ACAA1, ACAA2) [cell])
- Ketoacyl-CoA:CoA [cytosol] activates Acetyl-CoA [cell] (catalysed by 3-Ketoacyl-Thiolase (ACAA1, ACAA2) [cell])
- CoA [cell] => Acetyl-CoA [cell] (catalysed by acetyl-coenzyme A acetyltransferases (ACAT1, ACAT2) [cell])
- Acetyl-CoA:Acetoacetyl-CoA [cytosol] activates HMG-CoA [cell] (catalysed by Hydroxymethylglutaryl-CoA synthase (HMGCS1, HMGCS2) [cell])
- HMG-CoA [cell] activates Acetyl-CoA [cell] (catalysed by Hydroxymethylglutaryl-CoA synthase (HMGCS1, HMGCS2) [cell])
- HMG-CoA [cell] activates Acetoacetyl-CoA [cell] (catalysed by Hydroxymethylglutaryl-CoA synthase (HMGCS1, HMGCS2) [cell])
- HMG-CoA [cell] => Acetoacetate [cell] (catalysed by HMGCL [cell])
- HMG-CoA [cell] => Acetyl-CoA [cell] (catalysed by HMGCL [cell])
- Acetoacetate [cell] => Acetoacetyl-CoA [cell] (catalysed by 3-oxoacid coa-transferase (OXCT1, OXCT2) [cell])
- Acetoacetate [cell] => Succinat [cell] (catalysed by 3-oxoacid coa-transferase (OXCT1, OXCT2) [cell])
- Acetoacetate [cell] => Aceton [cell]
- beta-Hydroxybutyrat [cell] => Acetoacetate [cell] (catalysed by 3-Hydroxybutyrate dehydrogenase (BDH1, BDH2) [cell])
- NADH [cell] => beta-Hydroxybutyrat [cell] (catalysed by 3-Hydroxybutyrate dehydrogenase (BDH1, BDH2) [cell])
- beta-Hydroxybutyrat [cell] activates ketogenic acid synthesis [cell]
- Gutamate [cell] => alpha-Ketogluatarate [cell] (catalysed by Glutamate dehydrogenase (GLUD1, GLUD2) [cell])
- Gutamate [cell] => ammonium [cell] (catalysed by Glutamate dehydrogenase (GLUD1, GLUD2) [cell])
- (R)-methylmalonyl-CoA [cell] => Succinyl-CoA [cell] (catalysed by MMUT [cell])
- (S)-methylmalonyl-CoA [cell] => (R)-methylmalonyl-CoA [cell] (catalysed by MCEE [cell])
- propionyl-CoA [cell] => (S)-methylmalonyl-CoA [cell] (catalysed by Propionyl-CoA carboxylase (PCCA, PCCB) [cell])
- Citrate:CoA:ATP [cytosol] activates Acetyl-CoA [cell]
- Citrate:CoA:ATP [cytosol] activates Oxalacetate [cell]
- Citrate:CoA:ATP [cytosol] activates ADP [cell]
- Citrate:CoA:ATP [cytosol] activates phosphate [cell]

Genes: GCK, G6PC1, G6PC2, G6PC3, G6PD, GPI, FBP1, FBP2, PFKL, PFKM, ALDOA, GAPDH, BPGM, PGAM1, PGAM2, ENO1, ENO2, ENO3, PGLS, PFKFB1, PFKFB2, PFKFB3, PFKFB4, PGD, RPIA, RPE, TALDO1, PGK1, PGK2, PKLR, PKM, AKR1B1, SORD, PGM1, PGM2, PGM3, PGM5, KHK, MPI, ALDOB, TKFC, GK, GPD1, GPD2, PHGDH, GALE, GYS1, GYS2, PYGM, PYGL, PYGB, GALK1, GALK2, GALT, UGDH, PSAT1, ALDH1A1, ALDH1A2, ALDH1A3, ALDH1B1, ALDH1L1, ALDH1L2, ADH1B, LDHA, LDHB, LDHC, ADH1A, ADH1C, ADH4, ADH5, ADH6, ADH7, SDS, PRKACA, PRKACB, PRKACG, PRKAR1A, PRKAR1B, PRKAR2A, PRKAR2B, SHMT1, SHMT2, AMT, GLDC, DLD, GCSH, PDHA1, PDHB, ACACA, ACACB, ME2, ME3, ME1, PCK1, PCK2, GPT, MCAT, OXSM, HSD17B8, MECR, ACSM1, ACSM2A, ACSM2B, ACSM3, ACSM5, ACSM6, ACSM4, ACADS, ACADM, ACADL, ACADVL, CPT2, CPT1A, CPT1B, CPT1C, HADH, ACAA1, ACAA2, ACAT1, ACAT2, HMGCS1, HMGCS2, HMGCL, BDH1, BDH2, OXCT1, OXCT2, CS, ACO1, ACO2, IDH1, IDH2, IDH3A, IDH3B, OGDH, GLUD1, GLUD2, MDH1, MDH2, GOT1, GOT2, FH, SDHA, SUCLA2, SUCLG1, SUCLG2, MMUT, MCEE, PCCA, PCCB, HK1, HK2, HK3, TKT, EHHADH

Small molecules and drugs: Glucose, Glucose-6-Phosphate, 6-Phosphogluconolactone, 6-Phosphogluconate, Fructose-1,6-Bisphosphate, Hydron, 1,3-Bisphosphoglycerate, 3-Phosphoglycerate, 2,3-Bisphosphoglycerate, 2-Phosphoglycerate, Phosphoenolpyruvate, Fructose-2,6-Bisphosphate, Insulin, Glucagon, Fibulose-5-Phosphate, Xylulosse-5-Phosphate, Ribose-5-Phosphate, Sedoheptulose-7-Phosphate, Erythrose-4-Phosphate, Pyruvate, Sorbitol, Fructose, Fructose-1-Phosphate, Glucose-1-Phosphate, Mannose-6-Phosphate, Mannose, Dihydroxyacetone-Phosphate, Glyceraldehyde, Glycerol-3-Phosphate, Glycerol, 3-Phospho-Hydroxy-Pyruvate, Galactose-1-Phosphate, Galactose, UDP-Glucose, UDP-Galactose, Lactose, Glycogen, UDP-Glucuronate, 3-Phosphoserine, Glyceralaldehyde-3-Phosphate, Serine, Acetaldehyde, Ethanol, Acetate, Lactate, Glycin, Methylene-FH4, Threonine, Malonyl-ACP, HMG-CoA, Acetoacetyl-CoA, Malonyl-CoA, Oxalacetate, Citrate, Aconitate, Isocitrate, Succinate, Malate, Fumarate, Acetoacetyl-ACP, Aspartate, Alanin, 3-beta-Hydroxybutyryl-ACP, Beutenonyl-ACP, Butyryl-ACP, Fatty Acid, Diphosphate, AMP, Enoyl-CoA, Acylcarnitin, Ketoacyl-CoA, Hydroxyacyl-CoA, Acetoacetate, beta-Hydroxybutyrat, Aceton, Succinat, Gutamate, (R)-methylmalonyl-CoA, (S)-methylmalonyl-CoA, propionyl-CoA, NADPH, NAD+, NADH, phosphate, H2O, ATP, ADP, Fructose-6-Phosphate, alpha-Ketogluatarate, Glutamate, Acetyl-CoA, Succinyl-CoA, CoA, Acyl-CoA, Carnitin, ammonium

Outcomes and processes: ketogenic acid synthesis, glycolysis, fatty acid synthesis, glycogen synthesis, gluconeogenese

Map: Metabolic Pathways
Atlas of Inflammation Resolution.